A logical model

- Raffinose_simple_molecule: level 1 if (sa55 = 1 or csa7 = 1) and sa53 = 1 and sa25 = 1 and sa58 = 0; otherwise 0
   inputs: Stachyose_simple_molecule (activates), H2O_simple_molecule_cell (activates), GLA (activates), GLA:Nsp14_complex (activates), Migalastat_drug (inhibits)
   PMID 976079, PMID 10866822
- Sucrose_simple_molecule: level 1 if (sa55 = 1 or csa7 = 1) and sa49 = 1 and sa25 = 1 and sa58 = 0; otherwise 0
   inputs: Raffinose_simple_molecule (activates), H2O_simple_molecule_cell (activates), GLA (activates), GLA:Nsp14_complex (activates), Migalastat_drug (inhibits)
   PMID 976079, PMID 10866822
   from KEGG
- Nicotinamide_simple_molecule: level 1 if sa137 = 1 and sa29 = 1 and sa121 = 1 or sa68 = 1 and sa99 = 1 and sa113 = 1 or (sa403 = 1 or csa6 = 1) and sa70 = 1 and sa115 = 1 and sa119 = 1 or sa70 = 1 and sa25 = 1 and sa121 = 1 or sa137 = 1; otherwise 0
   inputs: Nicotinate_simple_molecule (activates), NADP_simple_molecule (activates), CD38 (activates), N-Ribosyl-nicotinamide_simple_molecule (activates), Pi_simple_molecule (activates), PNP (activates), NAD_simple_molecule (activates), Histone N6-acetyl-L-lysine_simple_molecule (activates), H2O_simple_molecule_mitochondrion (activates), SIRT5 (activates), SIRT5:Nsp14_complex (activates), H2O_simple_molecule_cell (activates)
   PMID 11829748, PMID 16756498, PMID 11866528
   Only from KEGG
- N-Ribosyl-nicotinamide_simple_molecule: level 1 if sa69 = 1 and sa25 = 1 and sa100 = 1; otherwise 0
   inputs: Nicotinamide D-ribonucleotide_simple_molecule (activates), H2O_simple_molecule_cell (activates), NT5E (activates)
   PMID 16746659
- Nicotinamide D-ribonucleotide_simple_molecule: level 1 if (sa94 = 1 or sa95 = 1) and sa70 = 1 and sa25 = 1 or sa68 = 1 and sa6 = 1 and sa104 = 1 or sa66 = 1 and sa110 = 1 and sa108 = 1; otherwise 0
   inputs: NAD_simple_molecule (activates), H2O_simple_molecule_cell (activates), ENPP1 (activates), ENPP3 (activates), N-Ribosyl-nicotinamide_simple_molecule (activates), ATP_simple_molecule (activates), NRK1 (activates), Nicotinamide_simple_molecule (activates), 5-phospho-_alpha_-D-ribose 1-diphosphate_simple_molecule (activates), NAMPT (activates)
   PMID 13428775, PMID 14907738, PMID 13416279
- NAD_simple_molecule: level 1 if sa71 = 1 and sa85 = 1 and sa6 = 1 and sa25 = 1 and sa84 = 1 or (sa91 = 1 or sa92 = 1 or sa93 = 1) and sa69 = 1 and sa6 = 1 and sa31 = 1; otherwise 0
   inputs: Deamino-NAD_simple_molecule (activates), L-Glutamine_simple_molecule (activates), ATP_simple_molecule (activates), H2O_simple_molecule_cell (activates), NADSYN1 (activates), Nicotinamide D-ribonucleotide_simple_molecule (activates), H_simple_molecule (activates), NMNAT2 (activates), NMNAT1 (activates), NMNAT3 (activates)
   PMID 13717627, PMID 13684981
- Deamino-NAD_simple_molecule: level 1 if (sa92 = 1 or sa91 = 1 or sa93 = 1) and sa72 = 1 and sa31 = 1 and sa6 = 1; otherwise 0
   inputs: Nicotinate D-ribonucleotide_simple_molecule (activates), H_simple_molecule (activates), ATP_simple_molecule (activates), NMNAT1 (activates), NMNAT2 (activates), NMNAT3 (activates)
   PMID 13717628
- Nicotinate D-ribonucleotide_simple_molecule: level 1 if sa131 = 1 and sa110 = 1 and sa31 = 1 and sa31 = 1 and sa132 = 1 or sa137 = 1 and sa110 = 1 and sa25 = 1 and sa6 = 1 and sa138 = 1; otherwise 0
   inputs: Quinolinate_simple_molecule (activates), 5-phospho-_alpha_-D-ribose 1-diphosphate_simple_molecule (activates), H_simple_molecule (activates), QPRT (activates), Nicotinate_simple_molecule (activates), H2O_simple_molecule_cell (activates), ATP_simple_molecule (activates), NAPRT1 (activates)
   PMID 5320648, PMID 14165928, PMID 4324895
- NADH_simple_molecule: level 1 if sa70 = 1 and sa30 = 1 and sa80 = 1 or (sa210 = 1 or sa209 = 1 or csa8 = 1) and sa202 = 1 and sa70 = 1 and sa25 = 1 and sa213 = 0 and sa212 = 0 and sa214 = 0 or sa317 = 1 and sa70 = 1 and sa25 = 1 and sa321 = 1; otherwise 0
   inputs: NAD_simple_molecule (activates), NADPH_simple_molecule (activates), NNT (activates), IMP_simple_molecule (activates), H2O_simple_molecule_cell (activates), IMPDH1 (activates), IMPDH2 (activates), IMPDH2:Nsp14_complex (activates), Mycophenolic acid_drug (inhibits), Merimepodib_drug (inhibits), Ribavirin_drug (inhibits), Hypoxanthine_simple_molecule (activates), XDH (activates)
   PMID 22555152, PMID 5799033, PMID 18569334
- L-Glutamate_simple_molecule: level 1 if sa71 = 1 and sa85 = 1 and sa6 = 1 and sa25 = 1 and sa84 = 1 or sa110 = 1 and sa25 = 1 and sa85 = 1 and sa158 = 1 or sa166 = 1 and sa85 = 1 and sa6 = 1 and sa25 = 1 and sa171 = 1 or sa204 = 1 and sa25 = 1 and sa6 = 1 and sa85 = 1 and sa216 = 1; otherwise 0
   inputs: Deamino-NAD_simple_molecule (activates), L-Glutamine_simple_molecule (activates), ATP_simple_molecule (activates), H2O_simple_molecule_cell (activates), NADSYN1 (activates), 5-phospho-_alpha_-D-ribose 1-diphosphate_simple_molecule (activates), PPAT (activates), 5-phosphoribosyl-N-formylglycinamide_simple_molecule (activates), PFAS (activates), XMP_simple_molecule (activates), GMPS (activates)
   PMID 13717627, PMID 14235537, PMID 13416226, PMID 13563458
- AMP_simple_molecule: level 1 if (sa94 = 1 or sa95 = 1) and sa70 = 1 and sa25 = 1 or (sa148 = 1 or sa149 = 1 or sa151 = 1) and sa146 = 1 and sa6 = 1 or sa204 = 1 and sa25 = 1 and sa6 = 1 and sa85 = 1 and sa216 = 1 or sa333 = 1 and sa6 = 1 and sa342 = 1 or sa346 = 1 and sa110 = 1 and sa350 = 1; otherwise 0
   inputs: NAD_simple_molecule (activates), H2O_simple_molecule_cell (activates), ENPP1 (activates), ENPP3 (activates), D-Ribose 5P_simple_molecule (activates), ATP_simple_molecule (activates), PRPS1 (activates), PRPS2 (activates), PRPS1L1 (activates), XMP_simple_molecule (activates), L-Glutamine_simple_molecule (activates), GMPS (activates), Adenosine_simple_molecule (activates), ADK (activates), Adenine_simple_molecule (activates), 5-phospho-_alpha_-D-ribose 1-diphosphate_simple_molecule (activates), APRT (activates)
   PMID 13428775, PMID 4306285, PMID 13563458, PMID 14832298, PMID 14392175
- Pi_simple_molecule: level 1 if sa69 = 1 and sa25 = 1 and sa100 = 1 or sa137 = 1 and sa110 = 1 and sa25 = 1 and sa6 = 1 and sa138 = 1 or sa153 = 1 and sa162 = 1 and sa6 = 1 and sa160 = 1 or sa166 = 1 and sa85 = 1 and sa6 = 1 and sa25 = 1 and sa171 = 1 or sa170 = 1 and sa6 = 1 and sa160 = 1 or sa184 = 1 and sa194 = 1 and sa6 = 1 and sa185 = 1 or sa215 = 1 and sa25 = 1 and sa100 = 1 or sa229 = 1 and sa25 = 1 and sa277 = 1 or sa229 = 1 and sa25 = 1 and sa277 = 1 or (sa277 = 1 or sa283 = 1) and sa229 = 1 and sa25 = 1 or (sa277 = 1 or sa290 = 1 or sa291 = 1 or sa292 = 1 or sa293 = 1) and sa225 = 1 and sa25 = 1 or sa204 = 1 and sa25 = 1 and sa100 = 1 or sa202 = 1 and sa25 = 1 and sa100 = 1 or sa97 = 1 and sa25 = 1 and sa100 = 1 or sa317 = 1 and sa260 = 1 and sa113 = 1; otherwise 0
   inputs: Nicotinamide D-ribonucleotide_simple_molecule (activates), H2O_simple_molecule_cell (activates), NT5E (activates), Nicotinate_simple_molecule (activates), 5-phospho-_alpha_-D-ribose 1-diphosphate_simple_molecule (activates), ATP_simple_molecule (activates), NAPRT1 (activates), 5-phospho-beta-D-ribosylamine_simple_molecule (activates), Glycine_simple_molecule (activates), GART (activates), 5-phosphoribosyl-N-formylglycinamide_simple_molecule (activates), L-Glutamine_simple_molecule (activates), PFAS (activates), 2-(Formamido)-N1-(5'-phosphoribosyl)acetamidine_simple_molecule (activates), 1-(5-Phospho-D-ribosyl)-5-amino-4-imidazolecarboxylate_simple_molecule (activates), L-Aspartate_simple_molecule (activates), PAICS (activates), GMP_simple_molecule (activates), GTP_simple_molecule (activates), ENTPD2 (activates), NTPCR (activates), GDP_simple_molecule (activates), ENTPD4 (activates), ENTPD5 (activates), ENTPD6 (activates), CANT1 (activates), XMP_simple_molecule (activates), IMP_simple_molecule (activates), AMP_simple_molecule (activates), Hypoxanthine_simple_molecule (activates), 2-deoxy-_alpha_-D-ribose 1-phosphate_simple_molecule (activates), PNP (activates)
   PMID 16746659, PMID 4324895, PMID 13563520, PMID 13416226, PMID 13405929, PMID 3036807
- nicotinate-adenine dinucleotide phosphate_simple_molecule: level 1 if sa137 = 1 and sa29 = 1 and sa121 = 1; otherwise 0
   inputs: Nicotinate_simple_molecule (activates), NADP_simple_molecule (activates), CD38 (activates)
   PMID 11829748
- 5-phospho-_alpha_-D-ribose 1-diphosphate_simple_molecule: level 1 if (sa148 = 1 or sa149 = 1 or sa151 = 1) and sa146 = 1 and sa6 = 1; otherwise 0
   inputs: D-Ribose 5P_simple_molecule (activates), ATP_simple_molecule (activates), PRPS1 (activates), PRPS2 (activates), PRPS1L1 (activates)
   PMID 4306285
- _alpha_-D-Ribose 1-phosphate_simple_molecule: level 1 if sa68 = 1 and sa99 = 1 and sa113 = 1 or sa257 = 1 and sa99 = 1 and sa113 = 1 or sa308 = 1 and sa99 = 1 and sa113 = 1 or sa313 = 1 and sa99 = 1 and sa113 = 1 or sa333 = 1 and sa99 = 1 and sa113 = 1; otherwise 0
   inputs: N-Ribosyl-nicotinamide_simple_molecule (activates), Pi_simple_molecule (activates), PNP (activates), Guanosine_simple_molecule (activates), Xanthosine_simple_molecule (activates), Inosine_simple_molecule (activates), Adenosine_simple_molecule (activates)
   PMID 5768862, PMID 13405917, PMID 5768862, PMID 13405917
   Only from KEGG
- Histone-L-lysine_simple_molecule: level 1 if (sa403 = 1 or csa6 = 1) and sa70 = 1 and sa115 = 1 and sa119 = 1; otherwise 0
   inputs: NAD_simple_molecule (activates), Histone N6-acetyl-L-lysine_simple_molecule (activates), H2O_simple_molecule_mitochondrion (activates), SIRT5 (activates), SIRT5:Nsp14_complex (activates)
   PMID 16756498
- O-Acetyl-ADP-ribose_simple_molecule: level 1 if (sa403 = 1 or csa6 = 1) and sa70 = 1 and sa115 = 1 and sa119 = 1; otherwise 0
   inputs: NAD_simple_molecule (activates), Histone N6-acetyl-L-lysine_simple_molecule (activates), H2O_simple_molecule_mitochondrion (activates), SIRT5 (activates), SIRT5:Nsp14_complex (activates)
   PMID 16756498
- ADP-D-ribose_simple_molecule: level 1 if sa70 = 1 and sa25 = 1 and sa121 = 1; otherwise 0
   inputs: NAD_simple_molecule (activates), H2O_simple_molecule_cell (activates), CD38 (activates)
   PMID 11866528
- CO2_simple_molecule: level 1 if sa131 = 1 and sa110 = 1 and sa31 = 1 and sa31 = 1 and sa132 = 1; otherwise 0
   inputs: Quinolinate_simple_molecule (activates), 5-phospho-_alpha_-D-ribose 1-diphosphate_simple_molecule (activates), H_simple_molecule (activates), QPRT (activates)
   PMID 5320648, PMID 14165928
- D-Ribose 5P_simple_molecule: level 1 if sa145 = 1 and sa147 = 1; otherwise 0
   inputs: _alpha_D-Ribose 1P_simple_molecule (activates), PGM2 (activates)
   PMID 4992818
- 5-phospho-beta-D-ribosylamine_simple_molecule: level 1 if sa110 = 1 and sa25 = 1 and sa85 = 1 and sa158 = 1; otherwise 0
   inputs: 5-phospho-_alpha_-D-ribose 1-diphosphate_simple_molecule (activates), H2O_simple_molecule_cell (activates), L-Glutamine_simple_molecule (activates), PPAT (activates)
   PMID 14235537
- 5-phospho-beta-D-ribosylglycinamide_simple_molecule: level 1 if sa153 = 1 and sa162 = 1 and sa6 = 1 and sa160 = 1; otherwise 0
   inputs: 5-phospho-beta-D-ribosylamine_simple_molecule (activates), Glycine_simple_molecule (activates), ATP_simple_molecule (activates), GART (activates)
   PMID 13563520
- 5-phosphoribosyl-N-formylglycinamide_simple_molecule: level 1 if sa159 = 1 and sa167 = 1 and sa160 = 1; otherwise 0
   inputs: 5-phospho-beta-D-ribosylglycinamide_simple_molecule (activates), 10-Formyltetrahydrofolate_simple_molecule (activates), GART (activates)
   PMID 2183217
- Tetrahydrofolate_simple_molecule: level 1 if sa159 = 1 and sa167 = 1 and sa160 = 1 or sa195 = 1 and sa167 = 1 and sa199 = 1; otherwise 0
   inputs: 5-phospho-beta-D-ribosylglycinamide_simple_molecule (activates), 10-Formyltetrahydrofolate_simple_molecule (activates), GART (activates), 1-(5'-Phosphoribosyl)-5-amino-4-imidazolecarboxamide_simple_molecule (activates), ATIC (activates)
   PMID 2183217, PMID 13672969
- 2-(Formamido)-N1-(5'-phosphoribosyl)acetamidine_simple_molecule: level 1 if sa166 = 1 and sa85 = 1 and sa6 = 1 and sa25 = 1 and sa171 = 1; otherwise 0
   inputs: 5-phosphoribosyl-N-formylglycinamide_simple_molecule (activates), L-Glutamine_simple_molecule (activates), ATP_simple_molecule (activates), H2O_simple_molecule_cell (activates), PFAS (activates)
   PMID 13416226
- Aminoimidazole ribotide_simple_molecule: level 1 if sa170 = 1 and sa6 = 1 and sa160 = 1; otherwise 0
   inputs: 2-(Formamido)-N1-(5'-phosphoribosyl)acetamidine_simple_molecule (activates), ATP_simple_molecule (activates), GART (activates)
   PMID 13405929
- 1-(5-Phospho-D-ribosyl)-5-amino-4-imidazolecarboxylate_simple_molecule: level 1 if sa179 = 1 and sa136 = 1 and sa185 = 1; otherwise 0
   inputs: Aminoimidazole ribotide_simple_molecule (activates), CO2_simple_molecule (activates), PAICS (activates)
   PMID 9500840
- 1-(5'-Phosphoribosyl)-5-amino-4-(N-succinocarboxamide)-imidazole_simple_molecule: level 1 if sa184 = 1 and sa194 = 1 and sa6 = 1 and sa185 = 1; otherwise 0
   inputs: 1-(5-Phospho-D-ribosyl)-5-amino-4-imidazolecarboxylate_simple_molecule (activates), L-Aspartate_simple_molecule (activates), ATP_simple_molecule (activates), PAICS (activates)
   PMID 3036807
- 1-(5'-Phosphoribosyl)-5-amino-4-imidazolecarboxamide_simple_molecule: level 1 if sa189 = 1 and sa197 = 1; otherwise 0
   inputs: 1-(5'-Phosphoribosyl)-5-amino-4-(N-succinocarboxamide)-imidazole_simple_molecule (activates), ADSL (activates)
   PMID 13366975
- Fumarate_simple_molecule: level 1 if sa189 = 1 and sa197 = 1; otherwise 0
   inputs: 1-(5'-Phosphoribosyl)-5-amino-4-(N-succinocarboxamide)-imidazole_simple_molecule (activates), ADSL (activates)
   PMID 13366975
- 1-(5'-Phosphoribosyl)-5-formamido-4-imidazolecarboxamide_simple_molecule: level 1 if sa195 = 1 and sa167 = 1 and sa199 = 1; otherwise 0
   inputs: 1-(5'-Phosphoribosyl)-5-amino-4-imidazolecarboxamide_simple_molecule (activates), 10-Formyltetrahydrofolate_simple_molecule (activates), ATIC (activates)
   PMID 13672969
- IMP_simple_molecule: level 1 if sa198 = 1 and sa199 = 1 or (sa305 = 1 or sa304 = 1 or sa306 = 1) and sa97 = 1 and sa31 = 1 and sa25 = 1 or sa317 = 1 and sa110 = 1 and sa267 = 1; otherwise 0
   inputs: 1-(5'-Phosphoribosyl)-5-formamido-4-imidazolecarboxamide_simple_molecule (activates), ATIC (activates), AMP_simple_molecule (activates), H_simple_molecule (activates), H2O_simple_molecule_cell (activates), AMDP2 (activates), AMPD1 (activates), AMPD3 (activates), Hypoxanthine_simple_molecule (activates), 5-phospho-_alpha_-D-ribose 1-diphosphate_simple_molecule (activates), HPRT1 (activates)
   PMID 13502325, PMID 13463019, PMID 14392175
- XMP_simple_molecule: level 1 if (sa210 = 1 or sa209 = 1 or csa8 = 1) and sa202 = 1 and sa70 = 1 and sa25 = 1 and sa213 = 0 and sa212 = 0 and sa214 = 0; otherwise 0
   inputs: IMP_simple_molecule (activates), NAD_simple_molecule (activates), H2O_simple_molecule_cell (activates), IMPDH1 (activates), IMPDH2 (activates), IMPDH2:Nsp14_complex (activates), Mycophenolic acid_drug (inhibits), Merimepodib_drug (inhibits), Ribavirin_drug (inhibits)
   PMID 22555152, PMID 5799033
- GMP_simple_molecule: level 1 if sa204 = 1 and sa25 = 1 and sa6 = 1 and sa85 = 1 and sa216 = 1 or sa256 = 1 and sa110 = 1 and sa267 = 1 or sa229 = 1 and sa25 = 1 and sa277 = 1 or (sa277 = 1 or sa290 = 1 or sa291 = 1 or sa292 = 1 or sa293 = 1) and sa225 = 1 and sa25 = 1 or (sa299 = 1 or sa300 = 1) and sa202 = 1 and sa294 = 1 and sa29 = 1; otherwise 0
   inputs: XMP_simple_molecule (activates), H2O_simple_molecule_cell (activates), ATP_simple_molecule (activates), L-Glutamine_simple_molecule (activates), GMPS (activates), Guanine_simple_molecule (activates), 5-phospho-_alpha_-D-ribose 1-diphosphate_simple_molecule (activates), HPRT1 (activates), GTP_simple_molecule (activates), ENTPD2 (activates), GDP_simple_molecule (activates), ENTPD4 (activates), ENTPD5 (activates), ENTPD6 (activates), CANT1 (activates), IMP_simple_molecule (activates), Ammonium_simple_molecule (activates), NADP_simple_molecule (activates), GMPR (activates), GMPR2 (activates)
   PMID 13563458, PMID 14392175, PMID 14953432
- GDP_simple_molecule: level 1 if sa215 = 1 and sa6 = 1 and sa226 = 1 or (sa277 = 1 or sa283 = 1) and sa229 = 1 and sa25 = 1; otherwise 0
   inputs: GMP_simple_molecule (activates), ATP_simple_molecule (activates), GUK1 (activates), GTP_simple_molecule (activates), H2O_simple_molecule_cell (activates), ENTPD2 (activates), NTPCR (activates)
   PMID 4307347, PMID 17291528
- GTP_simple_molecule: level 1 if (sa232 = 1 or csa2 = 1 or sa235 = 1 or sa236 = 1 or sa237 = 1) and sa225 = 1 and sa6 = 1; otherwise 0
   inputs: GDP_simple_molecule (activates), ATP_simple_molecule (activates), NME3 (activates), Nucleoside diphosphate kinase_complex_cell (csa2) (activates), NME5 (activates), NME6 (activates), NME7 (activates)
   PMID 13363863
- dGDP_simple_molecule: level 1 if sa225 = 1 and sa242 = 1 and csa3 = 1 or sa248 = 1 and sa6 = 1 and sa226 = 1; otherwise 0
   inputs: GDP_simple_molecule (activates), Thioredoxin_simple_molecule (activates), ribonucleoside reductase_complex_cell (csa3) (activates), dGMP_simple_molecule (activates), ATP_simple_molecule (activates), GUK1 (activates)
   PMID 4543472, PMID 14253449
- Thioredoxin disulfide_simple_molecule: level 1 if sa225 = 1 and sa242 = 1 and csa3 = 1 or sa7 = 1 and sa242 = 1 and csa4 = 1; otherwise 0
   inputs: GDP_simple_molecule (activates), Thioredoxin_simple_molecule (activates), ribonucleoside reductase_complex_cell (csa3) (activates), ADP_simple_molecule (activates), ribonucleoside reductase_complex_cell (csa4) (activates)
   PMID 4543472, PMID 4543472
- dGTP_simple_molecule: level 1 if (sa232 = 1 or csa2 = 1 or sa237 = 1 or sa236 = 1 or sa235 = 1) and sa238 = 1 and sa6 = 1; otherwise 0
   inputs: dGDP_simple_molecule (activates), ATP_simple_molecule (activates), NME3 (activates), Nucleoside diphosphate kinase_complex_cell (csa2) (activates), NME7 (activates), NME6 (activates), NME5 (activates)
   PMID 13363863
- dGMP_simple_molecule: level 1 if sa251 = 1 and sa6 = 1 and sa255 = 1 or (sa264 = 1 or sa94 = 1 or sa95 = 1) and sa245 = 1 and sa25 = 1; otherwise 0
   inputs: Deoxyguanosine_simple_molecule (activates), ATP_simple_molecule (activates), DCK (activates), dGTP_simple_molecule (activates), H2O_simple_molecule_cell (activates), ITPA (activates), ENPP1 (activates), ENPP3 (activates)
   PMID 6260206, PMID 4310599
- Guanine_simple_molecule: level 1 if sa251 = 1 and sa99 = 1 and sa113 = 1 or sa257 = 1 and sa99 = 1 and sa113 = 1; otherwise 0
   inputs: Deoxyguanosine_simple_molecule (activates), Pi_simple_molecule (activates), PNP (activates), Guanosine_simple_molecule (activates)
   PMID 5768862, PMID 5768862
- Guanosine_simple_molecule: level 1 if sa215 = 1 and sa25 = 1 and sa100 = 1; otherwise 0
   inputs: GMP_simple_molecule (activates), H2O_simple_molecule_cell (activates), NT5E (activates)
   PMID 16746659
- 2-deoxy-_alpha_-D-ribose 1-phosphate_simple_molecule: level 1 if sa251 = 1 and sa99 = 1 and sa113 = 1; otherwise 0
   inputs: Deoxyguanosine_simple_molecule (activates), Pi_simple_molecule (activates), PNP (activates)
   PMID 5768862
- Ammonium_simple_molecule: level 1 if (sa305 = 1 or sa304 = 1 or sa306 = 1) and sa97 = 1 and sa31 = 1 and sa25 = 1 or sa256 = 1 and sa25 = 1 and sa31 = 1 and sa326 = 1 or sa333 = 1 and sa25 = 1 and sa31 = 1 and sa337 = 1 or sa359 = 1 and sa25 = 1 and sa31 = 1 and sa337 = 1; otherwise 0
   inputs: AMP_simple_molecule (activates), H_simple_molecule (activates), H2O_simple_molecule_cell (activates), AMDP2 (activates), AMPD1 (activates), AMPD3 (activates), Guanine_simple_molecule (activates), GDA (activates), Adenosine_simple_molecule (activates), ADA (activates), Deoxyadenosine_simple_molecule (activates)
   PMID 13463019, PMID 16578130, PMID 14927650, PMID 14927650
- Xanthosine_simple_molecule: level 1 if sa204 = 1 and sa25 = 1 and sa100 = 1; otherwise 0
   inputs: XMP_simple_molecule (activates), H2O_simple_molecule_cell (activates), NT5E (activates)
   PMID 16746659
- Xanthine_simple_molecule: level 1 if sa308 = 1 and sa99 = 1 and sa113 = 1 or sa317 = 1 and sa70 = 1 and sa25 = 1 and sa321 = 1 or sa256 = 1 and sa25 = 1 and sa31 = 1 and sa326 = 1; otherwise 0
   inputs: Xanthosine_simple_molecule (activates), Pi_simple_molecule (activates), PNP (activates), Hypoxanthine_simple_molecule (activates), NAD_simple_molecule (activates), H2O_simple_molecule_cell (activates), XDH (activates), Guanine_simple_molecule (activates), H_simple_molecule (activates), GDA (activates)
   PMID 13405917, PMID 18569334, PMID 16578130
- Inosine_simple_molecule: level 1 if sa202 = 1 and sa25 = 1 and sa100 = 1 or sa333 = 1 and sa25 = 1 and sa31 = 1 and sa337 = 1; otherwise 0
   inputs: IMP_simple_molecule (activates), H2O_simple_molecule_cell (activates), NT5E (activates), Adenosine_simple_molecule (activates), H_simple_molecule (activates), ADA (activates)
   PMID 14444527, PMID 14927650
- Hypoxanthine_simple_molecule: level 1 if sa313 = 1 and sa99 = 1 and sa113 = 1; otherwise 0
   inputs: Inosine_simple_molecule (activates), Pi_simple_molecule (activates), PNP (activates)
   PMID 5768862
- Adenosine_simple_molecule: level 1 if sa97 = 1 and sa25 = 1 and sa100 = 1; otherwise 0
   inputs: AMP_simple_molecule (activates), H2O_simple_molecule_cell (activates), NT5E (activates)
   PMID 16746659
- Adenine_simple_molecule: level 1 if sa333 = 1 and sa99 = 1 and sa113 = 1; otherwise 0
   inputs: Adenosine_simple_molecule (activates), Pi_simple_molecule (activates), PNP (activates)
   PMID 13405917
- Deoxyinosine_simple_molecule: level 1 if sa317 = 1 and sa260 = 1 and sa113 = 1 or sa359 = 1 and sa25 = 1 and sa31 = 1 and sa337 = 1; otherwise 0
   inputs: Hypoxanthine_simple_molecule (activates), 2-deoxy-_alpha_-D-ribose 1-phosphate_simple_molecule (activates), PNP (activates), Deoxyadenosine_simple_molecule (activates), H2O_simple_molecule_cell (activates), H_simple_molecule (activates), ADA (activates)
   PMID 13405917, PMID 14927650
- dAMP_simple_molecule: level 1 if sa359 = 1 and sa6 = 1 and sa255 = 1; otherwise 0
   inputs: Deoxyadenosine_simple_molecule (activates), ATP_simple_molecule (activates), DCK (activates)
   PMID 5667299
- dADP_simple_molecule: level 1 if sa364 = 1 and sa6 = 1 and sa370 = 1 or sa7 = 1 and sa242 = 1 and csa4 = 1; otherwise 0
   inputs: dAMP_simple_molecule (activates), ATP_simple_molecule (activates), AK5 (activates), ADP_simple_molecule (activates), Thioredoxin_simple_molecule (activates), ribonucleoside reductase_complex_cell (csa4) (activates)
   PMID 5862227, PMID 4543472
- dATP_simple_molecule: level 1 if (csa5 = 1 or sa235 = 1 or sa232 = 1 or sa236 = 1 or sa237 = 1) and sa369 = 1 and sa6 = 1; otherwise 0
   inputs: dADP_simple_molecule (activates), ATP_simple_molecule (activates), Nucleoside diphosphate kinase_complex_cell (csa5) (activates), NME5 (activates), NME3 (activates), NME6 (activates), NME7 (activates)
   PMID 13211603
- Guanine nucleotide synthesis_phenotype: level 1 if sa209 = 1; otherwise 0
   inputs: IMPDH2 (activates)
- Urea cycle_phenotype: level 1 if sa403 = 1; otherwise 0
   inputs: SIRT5 (activates)

This is source (SBML model, repository sybila/biodivine-boolean-models). (part 2 of 2)